Metabolic pathway for conversion of CO/CO2 to propionate via acetate/ethanol intermediates (reprinted from Moreira et al
Microbial processes in geological carbon sequestration: Mechanisms, methods, and engineering implications. Liangchao Huang, et al. iScience. 2026 Jun 19;29(6). PMC13186083, F19

Schematic representation of the metabolic pathway for conversion of CO/CO2 to propionate via acetate/ethanol intermediates (reprinted from Moreira et al.224 licensed under CC BY 4.0.)
